MNXR173894: menaquinone:oxidized-dithiothreitol oxidoreductase

Reaction: (4R,5R)-1,2-dithiane-4,5-diol (MNXM1105777) + menaquinone-2 (MNXM89812) + H2O (WATER) = L-1,4-dithiothreitol (MNXM735884) + 2,3-Epoxymenaquinone (MNXM741738)
Mass and charge balanced.
Compounds:
- (4R,5R)-1,2-dithiane-4,5-diol (MNXM1105777; chebi:42147), C4H8O2S2, charge 0, SMILES O[C@H]1CSSC[C@@H]1O
- menaquinone-2 (MNXM89812; metacycM:CPD-9730), C21H24O2, charge 0, SMILES CC(C)=CCC/C(C)=C/CC1=C(C)C(=O)C2=C(C=CC=C2)C1=O
- H2O (WATER; mnx:WATER), H2O, charge 0, SMILES [H]O[H]
- L-1,4-dithiothreitol (MNXM735884; chebi:42106), C4H10O2S2, charge 0, SMILES O[C@@H](CS)[C@@H](O)CS
- 2,3-Epoxymenaquinone (MNXM741738; hmdb:HMDB0060359), C21H24O3, charge 0, SMILES CC(C)=CCC/C(C)=C/CC12OC1(C)C(=O)C1=CC=CC=C1C2=O
EC numbers: 1.1.4.1 (Transferred entry: 1.17.4.4)

The same reaction in each source database:
- ModelSEED rxn16838 (menaquinone:oxidized-dithiothreitol oxidoreductase; R09992): Dithiothreitol + 2,3-Epoxymenaquinone = H2O + Oxidized dithiothreitol + mql7
